One subsystem of Salb-GEM, a genome-scale metabolic model of Streptomyces albus J1074: 3 reactions and 3 genes.
The model file names no subsystems; reactions are grouped by the subsystem or pathway that their identifiers have in BiGG, VMH, KEGG or MetaCyc, so a group may be only a fragment of its pathway.

1. cholesterol oxidase, EC 1.1.3.6
   cholesterol + O2 → cholest-4-en-3-one + Hydrogen peroxide  (cytoplasm)
   Genes: XNR_3818
   Note: Included by getModelFromHomology

2. L-allo-Threonine Aldolase, EC 4.1.2.48
   L-Allo-threonine ⇌ Acetaldehyde + Glycine  (cytoplasm)
   Genes: XNR_0091 or XNR_1361
   Note: Included by getModelFromHomology

3. Threonine aldolase, EC 4.1.2.48
   L-Threonine ⇌ Acetaldehyde + Glycine  (cytoplasm)
   Genes: XNR_0091 or XNR_1361
   Note: Included by getModelFromHomology

Subsystem: Glycine, serine, alanine, and threonine metabolism